# glycoprotein
Organism: Homo sapiens
Source: Matrisome, functional category of intercellular communication
Parent category: ecm

Members (182):
1. , ABI3BP, ADIPOQ, AGRN, AMBN, AMELX, AMELY, ANOS1, BGLAP, BMPER, BSPH1, CCN1, CCN2, CCN3, CCN4, CCN5, CDCP2, CILP, CILP2, COCH, COMP, CRIM1, CRISPLD1, CRISPLD2, CTHRC1, DMBT1, DMP1, DPT, DSPP, ECM1, ECM2, EDIL3, EFEMP1, EFEMP2, EGFLAM, ELN, ELSPBP1, EMID1, EMILIN1, EMILIN2, EMILIN3, EYS, FBLN1, FBLN2, FBLN5, FBLN7, FBN1, FBN2, FBN3, FGA
2. FGB, FGG, FGL1, FGL2, FN1, FNDC1, FNDC7, FRAS1, GAS6, GLDN, HMCN1, HMCN2, IBSP, IGFALS, IGFBP1, IGFBP2, IGFBP3, IGFBP4, IGFBP5, IGFBP6, IGFBP7, IGFBPL1, IGSF10, KCP, LAMA1, LAMA2, LAMA3, LAMA4, LAMA5, LAMB1, LAMB2, LAMB3, LAMB4, LAMC1, LAMC2, LAMC3, LGI1, LGI2, LGI3, LGI4, LRG1, LTBP1, LTBP2, LTBP3, LTBP4, MATN1, MATN2, MATN3, MATN4, MEPE
3. MFAP2, MFAP3, MFAP4, MFAP5, MGP, MMRN1, MMRN2, MXRA5, NDNF, NELL2, NID1, NID2, NPNT, NTN1, NTN3, NTN4, NTN5, NTNG1, NTNG2, OTOG, OTOL1, PAPLN, PCOLCE, PCOLCE2, POMZP3, POSTN, PXDN, RELN, RSPO1, RSPO2, RSPO3, RSPO4, SBSPON, SLIT1, SLIT2, SLIT3, SMOC1, SMOC2, SNED1, SPARC, SPARCL1, SPON1, SPON2, SPP1, SRPX, SRPX2, SSPOP, SVEP1, TECTA, TECTB
4. TGFBI, THBS1, THBS2, THBS3, THBS4, THSD4, TINAG, TINAGL1, TNC, TNFAIP6, TNN, TNR, TNXB, TSKU, TSPEAR, VIT, VTN, VWA1, VWA2, VWA3A, VWA5A, VWA5B1, VWA5B2, VWA7, VWCE, VWDE, VWF, ZP1, ZP2, ZP3, ZP4, ZPLD1